Harness the functions of gut microbiome in tumorigenesis for cancer treatment
Harness the functions of gut microbiome in tumorigenesis for cancer treatment. Mong‐Hong Lee. Cancer Commun (Lond). 2021 Oct;41(10):937-967. PMC8504147, F4

Impacts of bacteria‐derived metabolites on host. Listed bacteria‐derived metabolites and their impacts on affecting host/cancer cell signaling. DCA, deoxycholic acid; SGOC, ser gly one carbon pathway; TAMO, trimethylamine N‐oxide; SCFA, short chain fatty acid; mTOR, the mammalian target of rapamycin; T reg, T regulatory cell; Th1, T helper 1 cell
